Hspg2: innate immunity interactions
Curated in InnateDB. Organism: Mus musculus.

ELN interacts with Hspg2 (physical association). solid phase assay, PMID 10544250
Eed interacts with Hspg2 (physical association). coimmunoprecipitation, stem cell, embryo, PMID 24457600; affinity chromatography technology, PMID 24457600
Il2 interacts with Hspg2 (physical association; Il2 dna). pull down, spleen, PMID 18040286